Fe+/Exchange in an organism that the file does not name
Subsystem of OptFlux repository model iBif452, a genome-scale metabolic model of an organism that the file does not name. It holds 2 reactions and 1 gene.

- Fe3+_Fe [boundary] ⇌ Fe3+_Fe [extraorganism]. iron (III) transport via diffusion (extracellular to periplasm), encoded by BIFADO_00962.
- Fe2+_Fe [boundary] ⇌ Fe2+_Fe [extraorganism]. iron (II) transport via diffusion (extracellular to periplasm), encoded by BIFADO_00962.